H2ac1 (MGI:MGI:2448285)
GO-CAM causal activity model. Organism: Mus musculus.

Annotated activities:
- H2ac1 acts causally upstream of or within chromatin organization [direct assay: PMID 24506885]
Other statements:
- H2ac1 (located in nucleus (part of oocyte)) [direct assay: PMID 24506885]